HSV2 SgG2 to CXCR signaling
KEGG network element N01250, Homo sapiens
Type: Pathogen

Definition:
SgG2 -> CXCL12

Steps:
1) SgG2 (gG) activates CXCL12.

Perturbants:
- K23382 (SgG2)  gG; Simplexvirus envelope glycoprotein G

Genes:
- CXCL12; C-X-C motif chemokine ligand 12 (GeneID 6387)

Network maps:
- Cytokine-cytokine receptor interaction (viruses) (nt06150)

Pathways:
- Viral protein interaction with cytokine and cytokine receptor (hsa04061)

Diseases:
- Herpes simplex virus infection (H00365)

References:
- Viejo-Borbolla A et al. Enhancement of chemokine function as an immunomodulatory strategy employed by human herpesviruses. PLoS Pathog 8:e1002497 (2012) doi:10.1371/journal.ppat.1002497
